IFITM2 (interferon induced transmembrane protein 2)
Homo sapiens, PhosphoSitePlus regulatory sites

Protein type: Membrane protein, integral; Membrane protein, multi-pass
UniProt: Q01629

Modified sites with a known effect (1):
- Y19 phosphorylation: NSGQPPNyEMLKEEQ | function: intracellular localization | note: Wild-type was localized in cytoplasm and perinuclear, while Y19A,Y20A was localized at plasma membrane. | PMID 26354436
